Reaction: trans-zeatin + [Oxidized NADPH---hemoprotein reductase] + H2O = N(6)-dimethylallyladenine + [Reduced NADPH---hemoprotein reductase] + O2
Not balanced or not checked.
Compounds:
- trans-zeatin (MNXM1371472; chebi:16522), C10H13N5O, charge 0, SMILES C/C(=C\CNC1=NC=NC2=C1N=CN2)CO
- [Oxidized NADPH---hemoprotein reductase] (MNXM729103; keggC:C03161)
- H2O (WATER; mnx:WATER), H2O, charge 0, SMILES [H]O[H]
- N(6)-dimethylallyladenine (MNXM727256; chebi:17660), C10H13N5, charge 0, SMILES CC(C)=CCNC1=C2N=CNC2=NC=N1
- [Reduced NADPH---hemoprotein reductase] (MNXM728239; keggC:C03024)
- O2 (MNXM735438; chebi:15379), O2, charge 0, SMILES O=O

The same reaction in each source database:
- KEGG: N6-(Delta2-Isopentenyl)-adenine + [Reduced NADPH---hemoprotein reductase] + Oxygen <=> Zeatin + [Oxidized NADPH---hemoprotein reductase] + H2O

Names: isopentenyladenine,NADPH---hemoprotein reductase:oxygen oxidoreductase (trans-zeatin-forming)

Source identifiers: KEGG R08068
MetaNetX MNXR111649
